IMP biosynthesis via de novo pathway in Shewanella halifaxensis (strain HAW-EB4)

Class: Purine metabolism

Sub-pathway: 5-amino-1-(5-phospho-D-ribosyl)imidazole from N(2)-formyl-N(1)-(5-phospho-D-ribosyl)glycinamide
Step 2 of 2: Phosphoribosylformylglycinamidine cyclo-ligase, gene purM (Shal_1680), UniProt B0TPW7, EC 6.3.3.1
  2-formamido-N(1)-(5-O-phospho-beta-D-ribosyl)acetamidine + ATP = 5-amino-1-(5-phospho-beta-D-ribosyl)imidazole + ADP + phosphate + H(+) [RHEA:23032]
  Location: Cytoplasm
  Evidence for the pathway: by sequence model

Sub-pathway: 5-amino-1-(5-phospho-D-ribosyl)imidazole-4-carboxamide from 5-amino-1-(5-phospho-D-ribosyl)imidazole-4-carboxylate
Step 1 of 2: Phosphoribosylaminoimidazole-succinocarboxamide synthase, gene purC (Shal_1816), UniProt B0TQY6, EC 6.3.2.6
  5-amino-1-(5-phospho-D-ribosyl)imidazole-4-carboxylate + L-aspartate + ATP = (2S)-2-[5-amino-1-(5-phospho-beta-D-ribosyl)imidazole-4-carboxamido]succinate + ADP + phosphate + 2 H(+) [RHEA:22628]
  Evidence for the pathway: by sequence model

Sub-pathway: 5-formamido-1-(5-phospho-D-ribosyl)imidazole-4-carboxamide from 5-amino-1-(5-phospho-D-ribosyl)imidazole-4-carboxamide (10-formyl THF route)
Step 1 of 1: Bifunctional purine biosynthesis protein PurH, gene purH (Shal_0488), UniProt B0TR91, EC 2.1.2.3, 3.5.4.10
  (6R)-10-formyltetrahydrofolate + 5-amino-1-(5-phospho-beta-D-ribosyl)imidazole-4-carboxamide = 5-formamido-1-(5-phospho-D-ribosyl)imidazole-4-carboxamide + (6S)-5,6,7,8-tetrahydrofolate [RHEA:22192]
  IMP + H2O = 5-formamido-1-(5-phospho-D-ribosyl)imidazole-4-carboxamide [RHEA:18445]
  Evidence for the pathway: by sequence model

Sub-pathway: IMP from 5-formamido-1-(5-phospho-D-ribosyl)imidazole-4-carboxamide
Step 1 of 1: Bifunctional purine biosynthesis protein PurH, gene purH (Shal_0488), UniProt B0TR91, EC 2.1.2.3, 3.5.4.10
  (6R)-10-formyltetrahydrofolate + 5-amino-1-(5-phospho-beta-D-ribosyl)imidazole-4-carboxamide = 5-formamido-1-(5-phospho-D-ribosyl)imidazole-4-carboxamide + (6S)-5,6,7,8-tetrahydrofolate [RHEA:22192]
  IMP + H2O = 5-formamido-1-(5-phospho-D-ribosyl)imidazole-4-carboxamide [RHEA:18445]
  Evidence for the pathway: by sequence model
